Organism: Acinetobacter baumannii (strain AB0057)

Member: Acyl carrier protein, gene acpP (AB57_0872), UniProt B7I7A7
  Location: Cytoplasm
  Function: Carrier of the growing fatty acid chain in fatty acid biosynthesis.
  Evidence for the pathway: by sequence model

Pathway: fatty acid biosynthesis (lipid metabolism) in Acinetobacter baumannii (strain AB0057).
